Hippocampal gene expression, Altered leads to Hippocampal anatomy, Altered
Key event relationship 747, AOP-Wiki
Upstream event: Hippocampal gene expression, Altered
Downstream event: Hippocampal anatomy, Altered

Taxa (evidence): mouse (moderate), rat (high)
Life stages: During brain development (moderate)
Sex: Male (high), Female (high)

Part of:
- Upregulation of Thyroid Hormone Catabolism via Activation of Hepatic Nuclear Receptors, and Subsequent Adverse Neurodevelopmental Outcomes in Mammals (AOP 8)
- Inhibition of Thyroperoxidase and Subsequent Adverse Neurodevelopmental Outcomes in Mammals (AOP 42)
- Sodium Iodide Symporter (NIS) Inhibition and Subsequent Adverse Neurodevelopmental Outcomes in Mammals (AOP 134)
- Thyroid Receptor Antagonism and Subsequent Adverse Neurodevelopmental Outcomes in Mammals (AOP 300)

Description:
The basic biological processes that link gene regulation in the structural formation and function of all organs of the body are similar throughout the developing organism. In the developing brain, genes encode proteins critical for developmental events intrinsic to structural development (e.g., neurogenesis, neuronal migration, synaptogenesis, myelination). The development of the hippocampus is no exception to this general rule of biology.

Weight of evidence:
The overall weight of evidence is moderate for a direct linkage between perturbation of the expression of genes in brain (and in hippocampus specifically) and neuroanatomical abnormalities. It is widely acknowledged that the development of the structure of the hippocampus is under the control of hippocampal gene expression. However, while an extensive body of literature exists linking some genes to hippocampal structure, there is no complete compendium on the total number of genes involved, nor direct causative links between the myriad of genes and the intricate development (both timing and location) of the majority of hippocampal structure.

Biological plausibility:
The biological plausibility of this KER is rated as strong. It is well established that gene regulation controls brain development. This also applies to the development of the hippocampus, where nuclear thyroid receptors that regulate gene transcription, directly or indirectly via transcription factor regulation, to control translation.

Empirical evidence:
Empirical support for this KER is rated as strong. The number of publications in this area is extensive. A few examples are: Strange et al. (2014); Takei et al. (2016); and Shin et al. (2015). Work supporting the relationship includes use of a variety of animal models (i.e., nutritional deficiencies, chromosome abnormalities, gene deletions, knock out animals, toxicant exposures and developmental hormonal imbalance) (e.g., Frotscher, 2010; Castren and Castren, 2014; Spilker et al., 2016; Skucas et al., 2011; Lessman et al., 2011). Mutant mouse lines generated for genes involved in human cortical malformations such as doublecortin, reelin, Lis1 and Tuba1a also show gross disorganization within the hippocampus (Khalaf-Nazzal et al., 2013). Collectively, data from these studies clearly support the link between alterations in hippocampal gene expression and structural changes in hippocampal volume, cell number, and/or cytoarchitecture. A direct linkage between some specific gene targets and structural change in the hippocampus has been demonstrated using knock out and mutant mouse models (e.g., Grant et al., 1992; Lee et al., 2000; Frotscher, 2010; Castren and Castren, 2014; Spilker et al., 2016; Skucas et al., 2011; Lessman et al., 2011; Khalaf-Nazzal et al., 2013).
Temporal Evidence: The temporal nature of this KER is developmental (Seed et al., 2005). It is a well-recognized fact that there are critical developmental windows for disruption of TR-regulated genes and subsequent formation of the anatomy of the hippocampus. This has been demonstrated in multiple studies. Many of the gene-anatomy relationships critical to brain development only exist during development, or exist only to a very limited extent in the adult brain. For example, genes controlling neuronal proliferation and migration are critically essential in hippocampal development, and their disruption results in abnormal hippocampal anatomy. Whereas, in the adult brain the genes are largely without effect as these processes are completed in the early neonatal period. In support of this, a limited number of studies have defined critical periods for the interaction of some genes and resulting neuroanatomical organization of the hippocampus (Lee et al., 2015; Favaro et al., 2009; Lee et al., 2000). In addition, there are some ‘rescue’ experiments for a select number of genes (eg., Lee et al., 2015; Spilker et al., 2016). Several examples are described below:
In the Jacob/Nsfm knockout model, hippocampal dysplasia is seen in hippocampal areas CA1 and CA3, characterized by reduced complexity of the synapto-dendritic cytoarchitecture, shorter dendrites and fewer branches (Spilker et al., 2016). Simplified dendritic trees and reduced synaptogenesis were also observed in hippocampal primary neurons cultured from these knock out mice relative to cultures from wild type mice. The protein product of Jacob/Nsfm regulates activity-dependent brain-derived neurotrophic factor (Bdnf) transcription. Lower BDNF levels were seen in area CA1 of knock out mice on postnatal day 10. The dysplasia seen in hippocampal neuronal cultures from knock mice could be reversed by BDNF supplementation if administered in early (2-4 days in vitro) but not later (15 days in vitro) in development.
Neuroregluin-2 (Nrg2) contributes to synaptogenesis of the granule cell layer of the hippocampus. In hippocampal slice cultures, inducible microRNA targeting strategies have demonstrated early suppression of Nrg2 (4 days in vitro) but not late suppression (7 days in vitro) reduced synaptogenesis of inhibitory neurons. On the other hand, late treatment impaired the dendritic outgrowth of excitatory synaptic connections. These effects could be eliminated with overexpression of Nrg2 (Lee et al., 2015).
Many of the gene-regulated processes involved in hippocampal development are also present in the developing cortex. In models of prenatal hypothyroidism, altered expression patterns of many genes involved in neuronal migration and apoptosis are associated with disruptions in hippocampal organization and cytoarchitecture of the cerebral cortex (Pathak et al, 2011; Mohan et al., 2012; Lui et al., 2010). Structural changes in hippocampus and cerebral cortex are dependent on time of exposure (Auso et al., 2003; Berbel et al., 2010; Pathak et al., 2011) and can be reversed with TH supplementation (Mohan et al., 2012; Pathak et al., 2011; Berbel et al., 2010).
Dose-Response Evidence: Dose-response data is lacking for this KER. Papers that utilize knock-out and mutant models do not provide ‘dose-response’ information for gene-anatomy relationships. Studies in which genes and anatomy were reported following developmental hypothyroidism were single high-dose studies that focused on varying the developmental window of exposure, but not necessarily the dose.

Uncertainties and inconsistencies:
There are no inconsistencies in this KER, but there are some uncertainties. Few studies exist that report both gene expression changes and structural changes in the hippocampus in same study to provide direct causative evidence for this KER. Lacking also is the specific suite of genes that are altered in the hippocampus at particular developmental times that are causal to the structural defects reported. For future research, it is critical to generate data in which the upstream KE is modulated in a ‘dose-response’ manner to better support the causative relationship. Significant data gaps also exist for basic fetal hippocampal development.

Response-response relationship:
There are no data on the quantitative linkages between gene expression changes and altered hippocampal anatomy.

Taxonomic applicability:
The majority of data in support of this KER is from rodent models. The evolutionary conservation of thyroid receptors (Holzer et al., 2017) coupled with their role in TR regulated gene transcription in neurodevelopment, suggests that this KER may also be applicable to other species.

References:
Auso E, Lavado-Autric R, Cuevas E, Del Rey FE, Morreale De Escobar G, Berbel P (2004) A moderate and transient deficiency of maternal thyroid function at the beginning of fetal neocorticogenesis alters neuronal migration. Endocrinology 145:4037-4047.
Berbel P, Navarro D, Ausó E, Varea E, Rodríguez AE, Ballesta JJ, Salinas M, Flores E, Faura CC, de Escobar GM. Role of late maternal thyroid hormones in cerebral cortex development: an experimental model for human prematurity. Cereb Cortex. 2010 20(6):1462-75.
Castrén ML, Castrén E. BDNF in fragile X syndrome. Neuropharmacology. 2014 76:729-36.
Favaro R, Valotta M, Ferri AL, Latorre E, Mariani J, Giachino C, Lancini C, Tosetti V, Ottolenghi S, Taylor V, Nicolis SK. Hippocampal development and neural stem cell maintenance require Sox2-dependent regulation of Shh. Nat Neurosci. 2009 12(10):1248-56.
Frotscher M. Role for Reelin in stabilizing cortical architecture. Trends Neurosci. 2010 Sep;33(9):407-14.
Grant SG, O'Dell TJ, Karl KA, Stein PL, Soriano P, Kandel ER. Impaired long-term potentiation, spatial learning, and hippocampal development in fyn mutant mice. Science. 1992 Dec 18;258(5090):1903-10.
Holzer G, Roux N, Laudet V. Evolution of ligands, receptors and metabolizing enzymes of thyroid signaling. Mol Cell Endocrinol. 2017 Mar 22. pii: S0303-7207(17)30191-0. doi: 10.1016/j.mce.2017.03.021. [Epub ahead of print]
Khalaf-Nazzal R, Bruel-Jungerman E, Rio JP, Bureau J, Irinopoulou T, Sumia I, Roumegous A, Martin E, Olaso R, Parras C, Cifuentes-Diaz C, Francis F. Organelle and cellular abnormalities associated with hippocampal heterotopia in neonatal doublecortin knockout mice. PLoS One. 2013 Sep 2;8(9):e72622.
Lee KH, Lee H, Yang CH, Ko JS, Park CH, Woo RS, Kim JY, Sun W, Kim JH, Ho WK, Lee SH. Bidirectional Signaling of Neuregulin-2 Mediates Formation of GABAergicSynapses and Maturation of Glutamatergic Synapses in Newborn Granule Cells ofPostnatal Hippocampus. J Neurosci. 2015 Dec 16;35(50):16479-93.
Lee SM, Tole S, Grove E, McMahon AP. A local Wnt-3a signal is required fordevelopment of the mammalian hippocampus. Development. 2000 Feb;127(3):457-67.
Lessmann V, Stroh-Kaffei S, Steinbrecher V, Edelmann E, Brigadski T, Kilb W, Luhmann HJ. The expression mechanism of the residual LTP in the CA1 region of BDNF k.o. mice is insensitive to NO synthase inhibition. Brain Res. 2011 1391:14-23.
Liu D, Teng W, Shan Z, Yu X, Gao Y, Wang S, Fan C, Wang H, Zhang H.The effect of maternal subclinical hypothyroidism during pregnancy on brain development in rat offspring. Thyroid. 2010 Aug;20(8):909-15.
Mohan V, Sinha RA, Pathak A, Rastogi L, Kumar P, Pal A, Godbole MM (2012) Maternal thyroid hormone deficiency affects the fetal neocorticogenesis by reducing the proliferating pool, rate of neurogenesis and indirect neurogenesis. Exp Neurol 237:477-488.
Pathak A, Sinha RA, Mohan V, Mitra K, Godbole MM. 2011. Maternal thyroid hormone before the onset of fetal thyroid function regulates reelin and downstream signaling cascade affecting neocortical neuronal migration. Cerebral Cortex.11-21.
Seed J, Carney EW, Corley RA, Crofton KM, DeSesso JM, Foster PM, Kavlock R, Kimmel G, Klaunig J, Meek ME, Preston RJ, Slikker W Jr, Tabacova S, Williams GM, Wiltse J, Zoeller RT, Fenner-Crisp P, Patton DE. Overview: Using mode of action and life stage information to evaluate the human relevance of animal toxicity data. Crit Rev Toxicol. 2005 35(8-9):664-72.
Shin JH, Kim YN, Kim IY, Choi DH, Yi SS, Seong JK. Increased Cell Proliferations and Neurogenesis in the Hippocampal Dentate Gyrus of Ahnak Deficient Mice. Neurochem Res. 2015 Jul;40(7):1457-62.
Skucas VA, Mathews IB, Yang J, Cheng Q, Treister A, Duffy AM, Verkman AS, Hempstead BL, Wood MA, Binder DK, Scharfman HE. Impairment of select forms ofspatial memory and neurotrophin-dependent synaptic plasticity by deletion ofglial aquaporin-4. J Neurosci. 2011 31(17):6392-7.
Spilker C, Nullmeier S, Grochowska KM, Schumacher A, Butnaru I, Macharadze T, Gomes GM, Yuanxiang P, Bayraktar G, Rodenstein C, Geiseler C, Kolodziej A,Lopez-Rojas J, Montag D, Angenstein F, Bär J, D'Hanis W, Roskoden T, MikhaylovaM, Budinger E, Ohl FW, Stork O, Zenclussen AC, Karpova A, Schwegler H, Kreutz MR.A Jacob/Nsmf Gene Knockout Results in Hippocampal Dysplasia and Impared BDNFSignaling in Dendritogenesis. PLoS Genet. 2016 Mar 15;12(3):e1005907
Strange BA, Witter MP, Lein ES, Moser EI. Functional organization of the hippocampal longitudinal axis. Nat Rev Neurosci. 2014 Oct;15(10):655-69.
Takei Y, Kikkawa YS, Atapour N, Hensch TK, Hirokawa N. Defects in Synaptic Plasticity, Reduced NMDA-Receptor Transport, and Instability of Postsynaptic Density Proteins in Mice Lacking Microtubule-Associated Protein 1A. J Neurosci. 2015 35(47):15539-54.